Ankrah2021 - Genome scale metabolic model of Drosophila gut microbe Acetobacter tropicalis (BioModels MODEL2002040004): Lysine degradation
Organism: Acetobacter tropicalis
1 reaction and 1 gene.

reaction | equation | compartment | EC | gene rule | PMID
Lysine 2,3-aminomutase | L-Lysine <=> (3S)-3,6-Diaminohexanoate | cytoplasm | 5.4.3.2 | AtDm6_3495 | -